Relations of Homo sapiens ACY1 in Recon X, through Pathway Commons
Pathway Commons derived these pairs by rule from the database's reactions. Any PMIDs belong to those reactions, and may not test the pair.

ACY1 catalyses a step that follows the step catalysed by ACOT12 [PMID 6109001, 9518469, 16951743, 16951744]; ACY3 [PMID 8252036, 9518469, 10837925]; ALDH1A1 [PMID 9518469, 12616643]; ALDH1A2 [PMID 9518469, 12616643]; ALDH1A3 [PMID 9518469, 12616643]; ALDH3A1 [PMID 9518469, 12616643]; ALDH3A2 [PMID 9518469, 12616643]; ALDH3B1 [PMID 9518469, 12616643]; ALDH3B2 [PMID 9518469, 12616643]; ALDH7A1 [PMID 9518469, 12616643]; ALDH9A1 [PMID 9518469, 12616643]; AMDHD2 [PMID 9518469]; BHMT [PMID 9281325, 9518469]; BHMT2 [PMID 9281325, 9518469]; CLYBL [PMID 9518469, 11741334]; HACD1 [PMID 8602861, 8661012, 9518469, 10395894, 10721716, 15489334]; HACD2 [PMID 8602861, 8661012, 9518469, 10395894, 10721716, 15489334]; MTR [PMID 8968736, 9013615, 9518469]; PAFAH1B1 [PMID 7669037, 8028668, 8955149, 9518469]; PAFAH1B2 [PMID 7669037, 8028668, 8955149, 9518469]; PAFAH1B3 [PMID 7669037, 8028668, 8955149, 9518469]; PAFAH2 [PMID 7669037, 8028668, 8955149, 9518469]; PIGL [PMID 9518469, 10085243, 14742432]; SLC22A5 [PMID 9518469, 10747860, 10891391, 10930503, 11325958]; SLC38A1 [PMID 9518469, 10747860, 10891391, 10930503, 11325958].
ACY1 catalyses a step that follows the step catalysed by SLC38A2 [PMID 9518469, 10747860, 10891391, 10930503, 11325958]; SLC3A2 [PMID 9518469, 11546643, 14770310, 18195088]; SLC43A1 [PMID 9518469, 12930836, 14624363, 15659399]; SLC43A2 [PMID 9518469, 12930836, 14624363, 15659399]; SLC6A14 [PMID 9518469, 10747860, 10891391, 10930503, 11325958, 18195088]; SLC7A5 [PMID 9518469, 14770309, 14770310]; SLC7A6 [PMID 9518469, 11546643, 14770309, 14770310, 18195088]; SLC7A7 [PMID 9518469, 11546643, 18195088]; SLC7A9 [PMID 9518469, 12739169].
ACY1 catalyses a step that precedes the step catalysed by AACS [PMID 2006156, 9518469, 10843999, 12623130]; ACSS2 [PMID 2006156, 9518469, 10843999, 12623130]; ACY3 [PMID 2006156, 8252036, 9518469, 10837925]; GATM [PMID 2006156, 8547310]; MAT1A [PMID 9518469]; MAT2A [PMID 9518469]; MAT2B [PMID 9518469]; ODC1 [PMID 2006156, 2317811]; SLC25A11 [PMID 2006156, 14598172]; SLC25A15 [PMID 2006156, 14598172]; SLC25A2 [PMID 2006156, 14598172]; SLC43A1 [PMID 9518469, 12930836, 14624363, 15659399]; SLC43A2 [PMID 9518469, 12930836, 14624363, 15659399]; SLC7A5 [PMID 2006156, 9518469, 14770309, 14770310]; SLC7A6 [PMID 2006156, 9518469, 14770309, 14770310]; SLC7A9 [PMID 2006156, 9518469, 12739169].
ACY1 controls consumption of L-methionine [PMID 9518469]; N(2)-acetyl-L-ornithine [PMID 2006156]; N-acetyl-L-methionine [PMID 9518469]; acetate [PMID 9518469].
ACY1 controls production of L-methionine [PMID 9518469]; N-acetyl-L-methionine [PMID 9518469]; acetate [PMID 70646, 2006156, 7469630, 9518469, 22349737, 34171332]; ornithine [PMID 2006156].